Possible Homo sapiens genes, matched automatically to the figure's text: F8

Caption: (a) Working hypothesis of haem d1 biosynthesis as well as incorporation of haem d1 into an apocytochrome to produce cytochrome cd1, based on the bioinformatics analysis result. The CysGA domain of the CysGA–HemD fusion protein is proposed to methylate uroporphyrinogen III at C2 and C7 in two consecutive steps to produce precorrin-2. NirJ is proposed to catalyse the decarboxylation of the acetate sidechains on rings III and IV. CysGB, which is a bifunctional dehydrogenase and ferrochelatase, is proposed to catalyse the oxidation of the single bond between C15 and C16 to produce a double bond and the insertion of a ferrous iron in porphyrindione d1 to complete the haem d1synthesis. The transport of synthesized haem d1 and its insertion into an apocytochrome are thought to be mediated by CcsA and Ccs1. (b) Structure of haem d1 labelled with enzymes proposed to be involved in converting some of the circled moieties. The acrylate formation in ring IV may be catalysed by CysGB, whereas the conversion of the propionate groups to oxo groups in rings I and II may be catalysed by NirJ, both of which are predicted with a lesser degree of confidence at this stage (labelled with ?).
Paper: Insight into the haem d1 biosynthesis pathway in heliobacteria through bioinformatics analysis. Jin Xiong, et al. Microbiology. ;153(Pt 10):3548-3562. PMC2774728, F8
Pathway figure: Working hypothesis of haem d1 biosynthesis as well as incorporation of haem d1 into an apocytochrome to produce cytochrome cd1, based on the bioinformatics analysis result
